SCN11A (Homo sapiens): relations recorded in Comparative Toxicogenomics Database

SCN11A is affected by 4,4'-sulfonyldiphenol [PMID 31601247]; S-(1,2-dichlorovinyl)-L-cysteine [PMID 35811015]; acrylamide [PMID 32763439]; benzo[a]pyrene [PMID 27901495]; benzo[e]pyrene [PMID 30157460]; cypermethrin [PMID 36063984]; ethylparaben [PMID 37690743]; fulvestrant [PMID 31601247]; lipopolysaccharide [PMID 35811015]; methapyrilene [PMID 30157460]; silicon dioxide [PMID 23806026].